Curated chemical-gene interactions, Comparative Toxicogenomics Database
Organism: Rattus norvegicus

The compound results in increased activity of protein:
- Aldh3a1, Cyp2e1 (PMID 15211785)

The compound results in decreased expression of protein:
- Mgmt, Xrcc1 (PMID 15256147)

The compound analog results in increased expression of mRNA:
- Mpg (PMID 10882851)

The compound results in increased expression of protein:
- Xrcc3 (PMID 15256147)

Interactions in context:
- 1,2-dichloroethylene inhibits the reaction [CYP2E1 protein affects the metabolism of the compound] (PMID 7871537)
- CYP2E1 protein affects the metabolism of the compound (PMID 17710613, 7871537)

Compound: Vinyl Chloride (MeSH D014752)
